Possible Homo sapiens genes, matched automatically to the figure's text: EGFR, MTOR, RHEB, JAK1, PDK1, TSC1

Caption: Role of mTOR signaling in activating TME cells. This image illustrates the activation of TME cells via mTOR signaling pathway emphasising importance of mTOR in cancer progression and development. a it depicts that growth factors or high energy levels involve in dimerization of RTK receptor in-turn recruit PI3K thereby phosphorylating PIP2 to PIP3. This results in the activation of AKT by PDK1. It promotes function of mTORC1. AKT also negatively modulated by TSC with phosphorylation of RHEB-GDP to RHEB-GTP. Activated mTOR in TME initiates expression of PD-L1 in T cells which causes decrease in T-cell based immune function in cancer cells. Additionally, mTOR also promotes differentiation of T cells to Tregs leading to immunosuppression and cancer progression. b Receptor-ligand binding occur in CAF, recruits PI3K which can promote cascade of PIP2 to PIP3 thereby activating mTOR by PDK1/AKT. mTOR is then transferred to nuclei following with differentiation of CAF. CAF derived chemokines and cytokines binds to the receptor in cancer cell promoting PI3K/AKT/mTOR cascade which regulates cell proliferation, progression of cancer. c TME is mainly composed of M2 type of macrophages. Polarization of M1 and M2 have distinct activating mechanism where this depicts only M2 mechanism. Polarization of M2 occurs through binding of Type I- IL-4 to JAK/STAT receptor thereby activating IRSs which cannot be translocated to nucleus induces PI3K/AKT/mTOR pathway and trigger gene expression that promotes macrophage activation. In contrast STAT3 can also be produced which has ability to translocate itself into nucleus and induce macrophage activation (www.biorender.com)
Paper: Expression of mTOR, CD163, α-SMA, FOXp3 as survival predictors and its significance in patients with oral squamous cell carcinoma. Suganya Ramalingam, et al. BMC Oral Health. 2024;24(NA). PMC11653707, F1
Pathway figure: MTOR signaling in activating TME cells
